Kinetic measurements of one enzymatic reaction
Saccharomyces cerevisiae: aromatic-amino-acid transaminase (EC 2.6.1.57), ARO9 (P38840). Source: Tryptophan degradation in Saccharomyces cerevisiae: characterization of two aromatic aminotransferases (PMID 6763508).
  - forward direction; cofactor Pyridoxal phosphate

Reaction: L-Tryptophan + Phenylpyruvate <-> L-Phenylalanine + Indolepyruvate (SABIO-RK)
KEGG Reaction: R01376